Summary figure representing the proposed pathway of OS-induced p38MAPK-GSK3Beta-mediated signaling in amnion cells
Oxidative stress-induced downregulation of glycogen synthase kinase 3 beta in fetal membranes promotes cellular senescence. Narmada Lavu, et al. Biol Reprod. 2019 Nov;101(5):1018-1030. PMC7150613, F7

Summary figure representing the proposed pathway of OS-induced p38MAPK-GSK3β-mediated signaling in amnion cells. Oxidative stress-induced reactive oxygen species (ROS) activates p38MAPK and mediates the inactivation of GSK3β by phosphorylating Ser9. Inactivation of GSK3β effects downstream targets Nrf2 and β-Cat. In response to OS, there is increased translocation of Nrf2 into the nucleus likely as an antioxidant response. Active GSK3β degrades β-Cat, while OS-induced GSK3β inactivation allows for the accumulation of β-Cat in the cell. AEC β-Cat does not get translocated to the nucleus; instead, β-Cat is likely packaged within exosomes and cargoed out of the cell.
